A compound

[Properties]
* Formula: C13H18O3
* Exact mass: 222.1256
* Mol weight: 222.28

The compound described above: (+/-)-6-Hydroxy-3-oxo-alpha-ionone
KEGG compound C04223

[Cross-references]
* PubChem: 6895
* ChEBI: 18429
* NIKKAJI: J2.747.726G
